Organism: Mus musculus
Source: miRTarBase
Content: experimentally tested microRNA to target interactions; genes are those of the organism named

Weak evidence from HITS-CLIP, PMID 21258322 (4):
- Zfp970 (zinc finger protein 970)
- Trem1 (triggering receptor expressed on myeloid cells 1)
- Stx17 (syntaxin 17)
- Ms4a6c (membrane-spanning 4-domains, subfamily A, member 6C)

Weak evidence from HITS-CLIP, PMID 23142080 (1):
Rgs2

microRNA: mmu-miR-1193-3p
